Dopamine signaling: target in glioblastoma
Dopamine signaling: target in glioblastoma. Jiri Bartek, et al. Oncotarget. 2014 Mar;5(5):1116-1117. PMC4012725, F1

Canonical pro-survival and mitogenic MAPK signaling, commonly deregulated in glioblastoma, is depicted as a simplified signaling cascade of EGFR, Ras-GTP and MAPK kinases Erk1 and Erk2 (Erk1/2). At the Ras node, MAPK pathway is positively modulated by dopamine signaling. Upon ligand binding, the DRD2 receptor holds inactive small GTPase Rap1 through activation of heterotrimeric G protein alpha i2 (alpha/beta/gamma) and the GTPase-activating protein RAP (RAP-GAPII), which promote GDP-bound (inactive) Rap1. Rap1 is a Ras antagonist and its inactivation thus results in amplification of MAPK signaling. Therefore, combined targeting of both pathways can offer a promising strategy for glioblastoma therapy.
